Pyridoxal 5'-phosphate salvage pathway

Organism: Oryza sativa
Source: Plant Reactome R-OSA-1119534; GO: pyridoxal 5'-phosphate salvage (GO:0009443)

pyridoxal 5'-phosphate salvage pathway
Developed by Gramene.org

Parent pathway: Cofactor biosyntheses

Steps, following the curated links (steps without a link are placed after those that make their inputs):

(1) ATP+pyridoxine->ADP+pyridoxine-5'-phosphate
Inputs: ATP + PDX
Outputs: PDXP + ADP
Location: cytosol
Pyridoxine is converted to pyridoxine-5'-phosphate by enzymatic activity of an unknown gene product.
Where:
  PDX = pyridoxine
  PDXP = pyridoxine 5'-phosphate
Leads to: step 2

(2) pyridoxal 5'-phosphate synthase
Inputs: PDXP + O2
Outputs: H2O2 + PXLP
Location: cytosol
Catalyst: pyridoxal 5'-phosphate synthase, pyridoxamine phosphate oxidase activity (EC 1.4.3.5)
Pyridoxine-5'-phosphate is converted to pyridoxal 5'-phosphate by enzymatic activity of pyridoxal 5'-phosphate synthase.
Where:
  PXLP = pyridoxal 5'-phosphate(2-)
  pyridoxal 5'-phosphate synthase = any of pyridoxamine 5'-phosphate oxidase family protein (LOC_OS03G02450.1) (Os03g0115500), pyridoxamine 5'-phosphate oxidase family protein (LOC_OS02G05500.1) (Os02g0148400), pyridoxamine 5'-phosphate oxidase family protein (LOC_OS10G23120.1) (Os10g0377800)
Follows, from another pathway: 1-deoxy-D-xylulose 5-phosphate+1-amino-propan-2-one-3-phosphate->pyridoxine-5'-phosphate+phosphate+H2O (in Pyridoxal 5'-phosphate biosynthesis)

(3) ATP+pyridoxamine->ADP+pyridoxamine 5'-phosphate
Inputs: ATP + PXA
Outputs: PXAP + ADP
Location: cytosol
Catalyst: pyridoxal kinase (LOC_OS12G40830.1) (Os12g0600400), pyridoxal kinase activity (EC 2.7.1.35)
Pyridoxamine is converted to pyridoxamine 5'-phosphate by enzymatic activity of pyridoxal kinase.
Where:
  PXA = pyridoxamine
  PXAP = pyridoxamine 5'-phosphate
Leads to: step 4

(4) Pyridoxamine-phosphate oxidase
Inputs: PXAP + H2O + O2
Outputs: H2O2 + NH3 + PXLP
Location: cytosol
Catalyst: pyridoxal 5'-phosphate synthase, pyridoxamine phosphate oxidase activity (EC 1.4.3.5)
Pyridoxamine 5'-phosphate is converted to pyridoxal 5'-phosphate by enzymatic activity of pyridoxal 5'-phosphate synthase.

(5) Pyridoxal kinase
Inputs: ATP + PXL
Outputs: ADP + PXLP
Location: cytosol
Catalyst: pyridoxal kinase (LOC_OS12G40830.1) (Os12g0600400), pyridoxal kinase activity (EC 2.7.1.35)
Pyridoxal is converted into pyridoxal 5'-phosphate by enzymatic activity of pyridoxal kinase.
Where:
  PXL = pyridoxal
Follows, from another pathway: Pyridoxamine--pyruvate aminotransferase (in Pyridoxamine anabolism)

Genes (4): Os02g0148400, Os03g0115500, Os10g0377800, Os12g0600400